Organism: Escherichia coli K-12 MG1655
General function: transcription, DNA-templated
Specific function: Required for Pcad induction, a promoter upstream of cadBA that is responsible for the pH-regulated expression of CadA and CadB. Probably acts as an activating transcription factor.

Gene Ontology
Function: DNA binding; integral component of membrane; intracellular; phosphorelay signal transduction system; plasma membrane; regulation of transcription, DNA-templated; transcription, DNA-templated

Protein: Transcriptional activator CadC (cadC, b4133, UniProt P23890)